Androgen receptor network in prostate cancer
Organism: Homo sapiens. WikiPathways WP2263.
Classified as: cancer pathway; prostate cancer pathway; prostate cancer

The androgen receptor (AR), also known as NR3C4 (nuclear receptor subfamily 3, group C, member 4), is a type of nuclear receptor that is activated by binding either of the androgenic hormones, testosterone, or dihydrotestosterone in the cytoplasm and then translocating into the nucleus. The main function of the androgen receptor is as a DNA-binding transcription factor that regulates gene expression. The AR is important for therapeutic target in prostate cancer, thus many different inhibitors have been developed, primarily targeting the ligand binding domain of the protein, while inhibitors that target the N-terminal domain of the protein are still under development. Description source: Wikipedia

Steps of the pathway:
- AR -> AR [nucleus]
- AR [nucleus] drives transcription or translation of TMPRSS2 [nucleus] (dashed line; AR Activated Transcription)
- AR [nucleus] drives transcription or translation of FKBP5 [nucleus] (dashed line; AR Activated Transcription)
- AR [nucleus] drives transcription or translation of KLK3 [nucleus] (dashed line; AR Activated Transcription)
- AR [nucleus] drives transcription or translation of KLK2 [nucleus] (dashed line; AR Activated Transcription)
- AR [nucleus] drives transcription or translation of NDRG1 [nucleus] (dashed line; AR Activated Transcription)
- AR [nucleus] drives transcription or translation of ABCC4 [nucleus] (dashed line; AR Activated Transcription)
- TMPRSS2 [nucleus] is linked to ERG [nucleus] (Dashed line here to indicate fusion partner)
- TMPRSS2 [nucleus] is linked to ETV4 [nucleus] (Dashed line here to indicate fusion partner)
- PIK3CA -> AKT1 (inhibited by GAB1, PTEN)
- AKT1 stimulates ASK1
- AKT1 -| TSC1
- AKT1 stimulates MDM2 [nucleus]
- TSC1 binds TSC2
- TSC2 -| RHEB
- RHEB stimulates MTOR
- MTOR binds RPTOR
- MTOR binds RICTOR
- RPTOR modifies RPTOR (PHOSPHORYLATION)
- RPTOR modifies 4EBP1 (EIF4EBP1) (PHOSPHORYLATION)
- 4EBP1 (EIF4EBP1) binds EIF4E1B
- EIF4E1B stimulates Translation
- Translation -> MYC [nucleus]
- Translation -> CCND1
- MYC [nucleus] drives transcription or translation of EIF4EBP1 [nucleus]
- EIF4EBP1 [nucleus] drives transcription or translation of 4EBP1 (EIF4EBP1)
- CCND1 is linked to CDK4 [nucleus]
- CDK4 [nucleus] -| RB1 [nucleus]
- RB1 [nucleus] -| E2F1 [nucleus]
- RICTOR stimulates AKT1
- MDM2 [nucleus] stimulates TP53 [nucleus]
- TP53 [nucleus] stimulates PTEN
- TP53 [nucleus] stimulates MDM2 [nucleus]
- TP53 [nucleus] stimulates CDKN1A
- CDKN1A -| CDK4 [nucleus]
- CDKN1A -| CDK2
- CDKN1A -| CDC2 (CDK1)
- Cholesterol -> Pregnenolone
- Pregnenolone -> Progesterone (catalysed by (HSD3B2, HSD3B1))
- Pregnenolone -> 17-alpha-OH-Pregnenolone (catalysed by CYP17A1)
- Progesterone -> [Mineralocortocoid synthesis]
- Progesterone -> 17-alpha-OH-Progesterone (catalysed by CYP17A1)
- 17-alpha-OH-Progesterone -> [Glucocortocoid synthesis]
- 17-alpha-OH-Progesterone -> Androstenedione (catalysed by Hydroxyprogesterone aldolase)
- Androstenedione -> Estrone (catalysed by CPN1)
- Estrone <-> Estradiol (catalysed by ** (HSD17B7, HSD17B4, HSD17B2, HSD17B3, HSD17B1))
- 17-alpha-OH-Pregnenolone -> 17-alpha-OH-Progesterone (catalysed by (HSD3B1, HSD3B2))
- 17-alpha-OH-Pregnenolone -> dehydroepiandrosterone (catalysed by Hydroxyprogesterone aldolase)
- dehydroepiandrosterone -> Androstenedione (catalysed by * (HSD3B1, HSD3B2))
- dehydroepiandrosterone -> Androstenediol
- Androstenediol -> Testosterone (catalysed by * (HSD3B1, HSD3B2))
- Testosterone <-> Androstenedione (catalysed by HSD3B1)
- Testosterone stimulates AR
- Testosterone -> Estradiol (catalysed by CPN1)
- Testosterone -> Dihydrotestosterone (catalysed by F13B)
- Dihydrotestosterone stimulates AR
- MIR21 -| PTEN (PMID 21544242)
- Met acts on the receptor HGF
- GAB1 -> CRK
- GAB1 -> CRKL
- CRK -> MAP4K1
- MAP4K1 -> MAPK8
- MAPK8 -> Transcription
- Transcription -> Anoikis
- CRKL -> MAP4K1
- CRKL -> RAPGEF1
- CRKL -> DOCK1
- RAPGEF1 -> RAP1A
- DOCK1 -> RAC1 pathway
- PTPN11 -> HRAS
- HRAS -> RAF1
- RAF1 -> (MAP2K1, MAP2K2)
- (MAP2K1, MAP2K2) -> (MAPK1, MAPK3)
- (MAPK1, MAPK3) -> (FOS, JUN)
- (MAPK1, MAPK3) -> ELK1
- (FOS, JUN) -> Transcription of COX2
- Transcription of COX2 -> Anoikis
- ELK1 -> Transcription
- (RAP1A, RAP1B) -> (MAPK1, MAPK3)
- RAP1B -> CDC42 pathway
- PAK1 -| Anoikis
- SPINK1 [nucleus] -> SPINK1
- MYC [nucleus] drives transcription or translation of MYC [nucleus]
- MAPK14 [nucleus] stimulates MYC [nucleus]
- FOXA1 [nucleus] is linked to AR [nucleus]
- SP1 [nucleus] is linked to AR [nucleus]
- MIR21 [nucleus] -| ARID1A:ARID1B:SMARCA4:SMARCC1:SMARCC2:SMARCD1:SMARCD2:SMARCD3:ACTL6A:ACTL6B complex (PMID 21317927)
- ATM [nucleus] stimulates TP53 [nucleus]
- ATM [nucleus] stimulates BRCA1 [nucleus]
- ATM [nucleus] stimulates PRKDC [nucleus]
- ATM [nucleus] stimulates CHK2 (CHEK2) [nucleus]
- BRCA1 [nucleus] stimulates ARID1A:ARID1B:SMARCA4:SMARCC1:SMARCC2:SMARCD1:SMARCD2:SMARCD3:ACTL6A:ACTL6B complex
- BRCA1 [nucleus] binds TP53 [nucleus]
- BRCA1 [nucleus] stimulates (BARD1, BRCA1)
- BRCA1 [nucleus] stimulates E2F1 [nucleus]
- BRCA1 [nucleus] stimulates ATF1 [nucleus]
- BRCA1 [nucleus] stimulates RB1 [nucleus]
- BRCA1 [nucleus] stimulates CHK1 (CHEK1) [nucleus]
- BRCA1 [nucleus] stimulates OCT1
- BRCA1 [nucleus] -| CDC25B
- BRCA1 [nucleus] stimulates STAT1
- BRCA1 [nucleus] modifies BACH1
- BRCA1 [nucleus] stimulates PLK1
- BRCA1 [nucleus] stimulates (RAD50, MSH6, BLM, Q8NBS1 (ATP13A2), MRE11, MSH2)
- CHK1 (CHEK1) [nucleus] stimulates TP53 [nucleus]
- CHK1 (CHEK1) [nucleus] -| CDC25A
- CHK1 (CHEK1) [nucleus] -| CDC25B
- CHK2 (CHEK2) [nucleus] stimulates TP53 [nucleus]
- CDKN2A [nucleus] -| MDM2 [nucleus]
- BAD -| BCL2
- BCL2 -| BAX
- BCL2 stimulates MMP1
- SMAD2 [nucleus] stimulates E2F1 [nucleus]
- JAK1 [nucleus] stimulates PIK3CA
- (PUMA, NOXA1) -| BCL2
- SMAD3 [nucleus] stimulates CDKN1A
- SMAD3 [nucleus] stimulates CDKN1B
- SMAD3 [nucleus] stimulates CDKN2B
- ATR [nucleus] stimulates CHK1 (CHEK1) [nucleus]
- CASP8 stimulates CASP3
- CASP9 stimulates CASP3

Also drawn, without a connecting line: SPRY1; SPRY2; SOS1; GRB2; PXN; PTK2B; RASA1; STAT3

Gene products (118): MIR21, MYC, FOXA1, SPINK1, FKBP5, TSC1, SPRY1, AR, HSD3B2, CYP17A1, HSD3B1, HSD17B7, F13B, HSD17B4, CPN1, HSD17B2, HSD17B3, HSD17B1, RAD50, MSH6, CDKN2A, CDK1, MAPK14, ATF1, ARID1A, BRCA1, CASP8, PLK1, ATR, BARD1, CASP9, CDC25B, RB1, SMAD3, NOXA1, BLM, ATP13A2, CDK4, MRE11, STAT1, CDC25A, BCL2, AKT1, CASP3, BACH1, TP53, CHEK2, CDKN2B, JAK1, CDKN1B, MSH2, BAX, PIK3CA, PRKDC, CHEK1, MMP1, CDK2, BAD, ATM, SMAD2, E2F1, MDM2, CDKN1A, TMPRSS2, KLK3, KLK2, NDRG1, ABCC4, ERG, ETV4, SP1, ARID1B, SMARCA4, SMARCC1, SMARCC2, SMARCD1, SMARCD2, SMARCD3, ACTL6A, ACTL6B, MAP2K1, MAP4K1, STAT3, HGF, RAP1A, PTPN11, PTEN, MAP2K2, MAPK1, CRKL, HRAS, FOS, DOCK1, PXN, RAPGEF1, RAF1, SOS1, Met, JUN, PTK2B, PAK1, ELK1, MAPK8, CRK, GAB1, RAP1B, RASA1, GRB2, MAPK3, TSC2, RHEB, MTOR, RICTOR, RPTOR, EIF4EBP1, EIF4E1B, CCND1, SPRY2

Small molecules: 17-alpha-OH-Progesterone, Dihydrotestosterone, Androstenedione, Progesterone, Estradiol, Testosterone, Estrone, Androstenediol, dehydroepiandrosterone, Pregnenolone, 17-alpha-OH-Pregnenolone, Cholesterol

Linked pathways: Glucocortocoid synthesis; Mineralocortocoid synthesis
Diagram labels: Changes in cytoskeleton and cell mobility; AP-1; AKT pathway; RHO pathway; SWI / SNF; Apoptotic pathways; p14; * 3-beta-OH-delta-steroid DH & steroid isomerase =; ** Estradiol-17-beta DH = DHB; BASC complex
Notes on components:
- FOXA1: DNA licensing factor for AR. Frequently occupies regions in enhancers with DNA recognition elements close to AR ARE
- SPINK1: From Entrez Gene: The protein encoded by this gene is a trypsin inhibitor, which is secreted from pancreatic acinar cells into pancreatic juice. It is thought to function in the prevention of trypsin-catalyzed premature activation of zymogens within the pancreas and the pancreatic duct. Mutations in this gene are associated with hereditary pancreatitis and tropical calcific pancreatitis
- SPINK1: Association with Prostate Cancer - Chinnaiyan Lab Cancer Cell Paper - ETS gene fusions have been characterized in a majority of prostate cancers; however, the key molecular alterations in ETS-negative cancers are unclear. Here we used an outlier meta-analysis (meta-COPA) to identify SPINK1 outlier expression exclusively in a subset of ETS rearrangement-negative cancers (∼10% of total cases). We validated the mutual exclusivity of SPINK1 expression and ETS fusion status, demonstrated that SPINK1 outlier expression can be detected noninvasively in urine, and observed that SPINK1 outlier expression is an independent predictor of biochemical recurrence after resection. We identified the aggressive 22RV1 cell line as a SPINK1 outlier expression model and demonstrate that SPINK1 knockdown in 22RV1 attenuates invasion, suggesting a functional role in ETS rearrangement-negative prostate cancers.
- CPN1: "Steroid-19-Hydroxylase" originally
- CDKN2A: "p14" originally
- MAPK14: "p38" originally
- BRCA1: Phosphorylated
- CHK2 (CHEK2): Phosphrylated
- CDKN2B: "p15" originally
- CDKN1B: "p27" originally
- PIK3CA: "p13K" originally
- SMAD2: Tumor supressor
- CDKN1A: "p21" originally
- ERG: Fusion partner with TMPRSS2 in about 40% of prostate cancers
- ETV4: Fusion partner with TMPRSS2 in about 40% of prostate cancers
- SP1: DNA licensing factor for AR. Frequently occupies regions in enhancers with DNA recognition elements close to AR ARE
- DOCK1: Interim Symbol: Dock1 predicted and Name: dedicator of cyto-kinesis 1 (predicted)
- SOS1: Son of sevenless homolog 1 (Drosophila) (predicted)
- EIF4EBP1: From Entrez Gene: The protein encoded by this gene is a trypsin inhibitor, which is secreted from pancreatic acinar cells into pancreatic juice. It is thought to function in the prevention of trypsin-catalyzed premature activation of zymogens within the pancreas and the pancreatic duct. Mutations in this gene are associated with hereditary pancreatitis and tropical calcific pancreatitis
- EIF4EBP1: Association with Prostate Cancer - Chinnaiyan Lab Cancer Cell Paper - ETS gene fusions have been characterized in a majority of prostate cancers; however, the key molecular alterations in ETS-negative cancers are unclear. Here we used an outlier meta-analysis (meta-COPA) to identify SPINK1 outlier expression exclusively in a subset of ETS rearrangement-negative cancers (∼10% of total cases). We validated the mutual exclusivity of SPINK1 expression and ETS fusion status, demonstrated that SPINK1 outlier expression can be detected noninvasively in urine, and observed that SPINK1 outlier expression is an independent predictor of biochemical recurrence after resection. We identified the aggressive 22RV1 cell line as a SPINK1 outlier expression model and demonstrate that SPINK1 knockdown in 22RV1 attenuates invasion, suggesting a functional role in ETS rearrangement-negative prostate cancers.
Literature for components:
- SPINK1: PMID 18538735
- EIF4EBP1: PMID 18538735
References:
- Tomlins SA et al. (2008) The role of SPINK1 in ETS rearrangement-negative prostate cancers. Cancer Cell. PMID 18538735
- Schramedei K et al. (2011) MicroRNA-21 targets tumor suppressor genes ANP32A and SMARCA4. Oncogene. PMID 21317927
- Liu LZ et al. (2011) MiR-21 induced angiogenesis through AKT and ERK activation and HIF-1α expression. PLoS One. PMID 21544242